KCNMB1 (potassium large conductance calcium-activated channel, subfamily M, beta member 1)
Signalling relations curated in SPIKE. Organism: Homo sapiens.

- Interacts with: EWSR1 (IP) [PMID 16189514, 16713569]